Organism: Halothermothrix orenii (strain H 168 / OCM 544 / DSM 9562)

Sub-pathway: CoA from (R)-pantothenate
Step 1 of 5: Type III pantothenate kinase, gene coaX (Hore_00680), UniProt B8D075, EC 2.7.1.33
  (R)-pantothenate + ATP = (R)-4'-phosphopantothenate + ADP + H(+) [RHEA:16373]
  Cofactors: NH4(+), K(+)
  Location: Cytoplasm
  Evidence for the pathway: by sequence model

Pathway: coenzyme A biosynthesis (cofactor biosynthesis) in Halothermothrix orenii (strain H 168 / OCM 544 / DSM 9562).
